pyrimidine deoxyribonucleotides de novo biosynthesis II

Organisms with evidence: Lathyrus oleraceus, Glycine max
Source: PlantCyc 17.0

Identifier: PWY-7187
Pathway class: Pyrimidine Deoxyribonucleotide De Novo Biosynthesis
Part of: superpathway of pyrimidine deoxyribonucleotides de novo biosynthesis (E. coli)

Reactions in order:
1. formate + CTP + H+ => dCTP + CO2 + H2O (EC 1.1.98.6; RXN0-723)
   no enzyme is linked to this step in the database
2. H+ + H2O + dCTP => ammonium + dUTP (EC 3.5.4.13; DCTP-DEAM-RXN)
   no enzyme is linked to this step in the database
3. formate + UTP + H+ => dUTP + CO2 + H2O (EC 1.1.98.6; RXN0-724)
   no enzyme is linked to this step in the database
4. dUTP + H2O => H+ + dUMP + pyrophosphate (EC 3.6.1.23, 3.6.1.9; DUTP-PYROP-RXN)
   enzyme: dUTP diphosphatase [Arabidopsis thaliana], gene not recorded (protein deoxyuridine 5'-triphosphate nucleotidohydrolase); evidence: PMID 17565183. Note: Deoxyuridine 5'-triphosphate nucleotidohydrolase (dUTPase) catalyzes the Mg2+-dependent hydrolysis of dUTP to dUMP and diphosphate. The enzyme provides the dUMP substrate for thymidylate synthase enzymes and is essential to cell survival due to its role in reducing the effective ratio of dUTP to dTTP, thereby reducing the possibility of dUTP incorporation into DNA. The Arabidopsis thaliana DUT gene encoding dUTPase was cloned and expressed in Escherichia coli, and the recombinant protein was purified to homogeneity and crystalized at a resolution of 2.2 A.
   follows step 2
5. a 5,10-methylenetetrahydrofolate + dUMP => dTMP + a 7,8-dihydrofolate (EC 2.1.1.45; THYMIDYLATESYN-RXN)
   enzyme: dihydrofolate reductase/thymidylate synthase [Pisum sativum], encoded by G-15526; evidence: PMID 8621617. Note: The bifunctional dihydrofolate reductase (DHFR)/thymidylate synthase (TS) was purified to apparent homogeneity from pea mitochondria, which appears to be the major subcellular location for this enzyme. The TS-catalyzed reaction produces dihydrofolate, which is the immediate substrate for the DHFR. The polypeptide consists of two domains, one harboring the DHFR activity and the other one containing the TS activity. The spatial distinction has been proved using DHFR and TS specific inhibitors which did not affect the complementary enzyme activity. The DHFR expressed almost the same activity for both mono- and pentaglutamylated substrates. In contrast, TS affinity improved significantly with the increasing number of glutamate residues attached to the substrate. The cDNA encoding the enzyme has been isolated and sequenced (see UniProt entry Q8L6F0).
   enzyme: dihydrofolate reductase/thymidylate synthase [Glycine max], encoded by DHFR-TS; evidence: PMID 7742362. Note: A cDNA clone was isolated from tissues of Glycine max. The cDNA was recombinantly expressed in E.coli, and the encoded protein has 530 amino acids. The protein has two domains, one is 30% identical to the human dihydrofolate reductase, the second domain is 60% identical to the eukaryotic thymidylate synthase. The soybean protein exists as a bifunctional enzyme.
6. ATP + dTMP => ADP + dTDP (EC 2.7.4.12, 2.7.4.13, 2.7.4.9; DTMPKI-RXN)
   no enzyme is linked to this step in the database
7. ATP + dTDP => ADP + dTTP (EC 2.7.4.6; DTDPKIN-RXN)
   enzyme: dTDP kinase [Arabidopsis thaliana], encoded by AT4G09320; evidence: PMID 15465053. Note: Nucleoside diphosphate kinase (NDPK) is a ubiquitous housekeeping enzyme that catalyzes the transfer of a γ-phosphoryl group from a nucleoside triphosphate (NTP) to a nucleoside diphosphate (NDP) via a transient phosphorylation of a conserved histidine residue. While all of the eukaryotic NDPKs are homohexamers, some of the prokaryotic enzymes are homotetramers. In plants, NDPKs are involved in responses to heat stress, UV-B light signaling, growth, reactive oxygen species signaling, and phytochrome signaling. Arabidopsis thaliana expresses four NDPKs, which have been named NDPK1, NDPK2, NDPK3 and NDPK4. The main difference among the different isoforms involves their regulation. For example. NDPK2 is activated by phytochromes, while NDPK1 is not. The NDPK1, NDPK2 and NDPK3 proteins were purified and crystalized, and the crystal structures were reported.

Genes (3): G-15526, DHFR-TS, AT4G09320
